Integrated protein-protein interaction network in present study
MicroRNA-1202 plays a vital role in osteoarthritis via KCNQ1OT1 has-miR-1202-ETS1 regulatory pathway. Changzeng Liu, et al. J Orthop Surg Res. 2020;15:130. PMC7137223, F3

The integrated protein-protein interaction network in present study. The red circle represents the mRNA, the yellow triangle represents the downregulated miRNA, the line without arrow represents the protein-protein interaction relation, and the line with an arrow represents miRNA-mRNA relationship. The dot size represents the correlation degree of node in PPI network; the larger the number of dots; the larger the dots, the greater the genetic correlation degree

Possible Homo sapiens genes, matched automatically to the figure's text: SLC12A7, AFF1, HSPA12B, ZBTB43, SYNM, PPIB, LDLRAD4, MKI67, SFMBT2, SAR1B, POU2F1, SLC29A2, ETS1, TRAPPC2, RORA, SMC1A, STX16, PKNOX1, MFRP, MYO3A, ABHD15, RAB36, ATXN1, BCL3, EFHD2, SLC35F1, ADD2, MLEC, ANKRD40, PRKAR1A, TFDP2, IPCEF1, ZC3H12B, PTAFR, EPM2AIP1, SNX27, SH3BP2, PDE7B, ZNF555, RAB15, GOLGA3, NPR1, YWHAZ, KHSRP, ZC3H4, AGTRAP, TMEM239, SMYD4, ZNF451, IGF1R, ZNRF3, CCDC125, BTN3A2, EPB41, PDE11A, ARPP19, PSMD11, CDK19, SNX22, STK40, WNT7B, PEX26, MYH9, PRKCA, NPTXR, PTK2B, TRIB3, GSTM3, SLC1A2, ICMT, ZNF562, PDPK1, WASF2, TUB, CACNG8, TPM3, RNF24, FOXK1, FAM168A, KIF1C, NF2, PYCR1, STEAP2, CHAC1, FBXW8, RAB3B, CCDC68, TANGO2, ZNF609, LLGL1, CXorf58, RPL28, CDK18, TRIM74, TRIM73, GSPT1, PGPEP1, PURB, SHOX, ATXN7L3, UBXN2B, CLCC1, KLF13, PACS2, ZNF783, ZNF581
Possible Mus musculus genes, matched automatically to the figure's text: Slc12a7, Aff1, Hspa12b, Zbtb43, Synm, Ppib, Ldlrad4, Mki67, Sfmbt2, Sar1b, Pou2f1, Slc29a2, Ets1, Trappc2, Rora, Smc1a, Stx16, Pknox1, Mfrp, Myo3a, Abhd15, Rab36, Atxn1, Bcl3, Efhd2, Slc35f1, Add2, Mlec, Ankrd40, Prkar1a, Tfdp2, Ipcef1, Zc3h12b, Ptafr, Epm2aip1, Snx27, Sh3bp2, Pde7b, Rab15, Golga3, Npr1, Ywhaz, Khsrp, Zc3h4, Agtrap, Tmem239, Smyd4, Igf1r, Znrf3, Ccdc125, Epb41, Pde11a, Arpp19, Psmd11, Cdk19, Snx22, Stk40, Wnt7b, Pex26, Myh9, Prkca, Nptxr, Ptk2b, Trib3, Gstm3, Slc1a2, Icmt, Pdpk1, Wasf2, Tub, Cacng8, Tpm3, Rnf24, Foxk1, Fam168a, Kif1c, Nf2, Pycr1, Steap2, Chac1, Fbxw8, Rab3b, Ccdc68, Tango2, Llgl1, Rpl28, Cdk18, Gspt1, Pgpep1, Purb, Atxn7l3, Ubxn2b, Clcc1, Klf13, Pacs2
